Chlorhexidine acetate
KEGG compound C18372

## Properties
Formula: C22H30Cl2N10. (C2H4O2)2
Exact mass: 624.2455
Mol weight: 625.55

## Comment
Same as: D07669

## Cross-references
CAS: 56-95-1
PubChem: 124489046
ChEBI: 81711
